PFD1 (SGD:S000003715)
Organism: Saccharomyces cerevisiae S288C
Type: Gene Ontology causal activity model

Annotated activities:
- PFD1 acts in protein folding [PMID 9630229]
- PFD1 acts in positive regulation of transcription elongation by RNA polymerase II [PMID 24068951]
- PFD1 has no recorded molecular function [GO_REF:0000015]
- PFD1 acts in cytoskeleton organization [PMID 9630229]
Other statements:
- PFD1 (part of prefoldin complex) [PMID 9630229]